Pathway figure: miRNAs enriched with OSCC target mRNAs of the neurotrophin signaling pathway
Paper: microRNA from brush biopsy to characterize oral squamous cell carcinoma epithelium. Yalu Zhou, et al. Cancer Med. 2017 Jan;6(1):67-78. PMC5275769, F4
Possible Homo sapiens genes, matched automatically to the figure's text: CRK, BRAF, KRAS, BDNF, SHE, FASLG, RHOA, PRDM4, BAX, JUN, RELA

Caption: miRNAs enriched with OSCC target mRNAs of the neurotrophin signaling pathway. Eleven miRNAs were identified as enriched by at least 2× and FDR of <0.007 in OSCC versus normal epithelium. mRNAs targeted by one of these miRNAs are in yellow rectangles, whereas those targeted by at least two miRNAs are in gold. An examination of expression of the pathway mRNAs in the TCGA dataset revealed 5 that were decreased to at least 0.5× and one that was unexpectedly increased to 2x. Not all are shown in this simplified pathway diagram but all are identified in table . OSCC, Oral squamous cell carcinoma.
